Enzyme: HIPK2
Species: Mus musculus
Database: iPTMnet
Note: the organism is that of the substrates

Substrates (phosphorylation sites) (5):
- Ctnnb1 (catenin beta 1): S33 (UniProt); S37 (UniProt); PMID 20307497
- Hmga1 (high mobility group AT-hook 1): T53 (UniProt); PMID 19131326
- Pdx1 (pancreatic and duodenal homeobox 1): S269 (UniProt); PMID 20637728
- Pml (promyelocytic leukemia): S17 (UniProt); PMID 17242355
- Runx1 (runt related transcription factor 1): S249 (UniProt); S276 (UniProt); PMID 16917507
